Candidate Homo sapiens genes, from OCR of the figure and alias matching: JAK1, JAK2, JAK3, TYK2, STAT1, STAT5A, STAT6, STAT2, STAT3, STAT4, STAT5B, CISH

Caption: JAK/STAT pathway signaling. The binding of the cytokine to its receptor induces the activation of the JAKs, which phosphorylate the STATs elements. After the formation of STAT dimers, they migrate to the nucleus and, by binding to the target genes, they modify the transcription of DNA. Some elements can regulate the signaling cascade
Paper: JAK/STAT pathway and molecular mechanism in bone remodeling. Eliana Rita Sanpaolo, et al. Mol Biol Rep. 2020;47(11):9087-9096. PMC7674338, F1
Pathway figure: JAK/STAT pathway signaling
